# CLEC1A
Organism: Homo sapiens
Identifier: Q8NC01
Protein name: C-type lectin domain family 1 member A

Regulation collected from pathway and interaction resources:
- FOXP3 (Forkhead box protein P3) regulates transcription of CLEC1A [HTRIdb; PMID 20554955]

Intercellular roles and location: cell surface, receptor, transmembrane, transmembrane predicted